androstenedione degradation (MetaCyc pathway)

27 reactions in ModelSEED biochemistry, ordered through shared intermediates.

1. Pyruvate + Propanal <=> 4-Hydroxy-2-oxohexanoate
  R05298, rxn03610; EC 4.1.3.-, 4.1.3.39, 4.1.3.43; dG'0 -2.7 +/- 0.3 kcal/mol (eQuilibrator)
2. H2O + (2Z,4Z)-2-Hydroxyhexa-2,4-dienoate <=> 4-Hydroxy-2-oxohexanoate
  (2Z,4Z)-2-hydroxyhexa-2,4-dienoate hydro-lyase, rxn16807; EC 4.2.1.132; dG'0 -4.4 +/- 0.5 kcal/mol (eQuilibrator)
3. NAD + CoA + Propanal <=> NADH + H+ + Propionyl-CoA
  propanal:NAD+ oxidoreductase (CoA-acylating), rxn09944; EC 1.2.1.-, 1.2.1.87
4. Succinyl-CoA + Propionyl-CoA <=> CoA + 5-carboxy-2-methyl-3-oxopentanoyl-CoA
  unnamed reaction, rxn47297
5. Acetyl-CoA + 5-carboxy-2-methyl-3-oxopentanoyl-CoA <=> CoA + 7-carboxy-4-methyl-3,5-dioxoheptanoyl-CoA
  unnamed reaction, rxn45581; dG'0 7.4 +/- 0.4 kcal/mol (eQuilibrator)
6. NAD + (3R)-7-carboxy-3-hydroxy-4-methyl-5-oxoheptanoyl-CoA <=> NADH + H+ + 7-carboxy-4-methyl-3,5-dioxoheptanoyl-CoA
  unnamed reaction, rxn42676; dG'0 6.3 +/- 0.3 kcal/mol (eQuilibrator)
7. Androstenedione + Acceptor <=> Androsta-1,4-diene-3,17-dione + Donor-H2
  androst-4-en-3,17-dione 1-dehydrogenase, rxn23127; EC 1.3.99.4
8. NADH + O2 + H+ + Androsta-1,4-diene-3,17-dione => H2O + NAD + 9alpha-Hydroxyandrosta-1,4-diene-3,17-dione
  androsta-1,4-diene-3,17-dione,NADH:oxygen oxidoreductase (9alpha-hydroxylating), rxn16701; EC 1.14.13.142
9. 9alpha-Hydroxyandrosta-1,4-diene-3,17-dione <=> 3-Hydroxy-9,10-secoandrosta-1,3,5(10)-triene-9,17-dione
  R09885, rxn16723
10. O2 + FMNH2 + 3-Hydroxy-9,10-secoandrosta-1,3,5(10)-triene-9,17-dione => H2O + FMN + 3,4-Dihydroxy-9,10-secoandrosta-1,3,5(10)-triene-9,17-dione
  3-hydroxy-9,10-secoandrosta-1,3,5(10)-triene-9,17-dione,FMNH2:oxygen oxidoreductase, rxn16660; EC 1.14.14.12
11. O2 + 3,4-Dihydroxy-9,10-secoandrosta-1,3,5(10)-triene-9,17-dione => H+ + 3-Hydroxy-5,9,17-trioxo-4,5:9,10-disecoandrosta-1(10),2-dien-4-oate
  3,4-Dihydroxy-9,10-secoandrosta-1,3,5(10)-triene-9,17-dione:oxygen 4,5-oxidoreductase (decyclizing), rxn03152; EC 1.13.11.25
12. H2O + 3-Hydroxy-5,9,17-trioxo-4,5:9,10-disecoandrosta-1(10),2-dien-4-oate => H+ + 3-[(3aS,4S,7aS)-7a-Methyl-1,5-dioxo-octahydro-1H-inden-4-yl]propanoate + (2Z,4Z)-2-Hydroxyhexa-2,4-dienoate
  4,5:9,10-diseco-3-hydroxy-5,9,17-trioxoandrosta-1(10),2-diene-4-oate hydrolase ( (2Z,4Z)-2-hydroxyhexa-2,4-dienoate-forming), rxn16721; EC 3.7.1.17; dG'0 -12.6 +/- 0.6 kcal/mol (eQuilibrator)
13. ATP + CoA + 3-[(3aS,4S,7aS)-7a-Methyl-1,5-dioxo-octahydro-1H-inden-4-yl]propanoate <=> PPi + AMP + 3-[(3aS,4S,7aS)-7a-methyl-1,5-dioxo-octahydro-1H-inden-4-yl]propanoyl-CoA
  3-[(3aS,4S,7aS)-7a-methyl-1,5-dioxo-octahydro-1H-inden-4-yl]propanoyl-CoA ligase, rxn23149; EC 6.2.1.3, 6.2.1.41; dG'0 -3.2 +/- 1.6 kcal/mol (dGPredictor)
14. NADP + 5-hydroxy-3-[(3aS,4S,5R,7aS)-7a-methyl-1,5-dioxo-octahydro-1H-inden-4-yl]propanoyl-CoA <=> NADPH + H+ + 3-[(3aS,4S,7aS)-7a-methyl-1,5-dioxo-octahydro-1H-inden-4-yl]propanoyl-CoA
  5-hydroxy-3-[(3aS,4S,5R,7aS)-7a-methyl-1,5-dioxo-octahydro-1H-inden-4-yl]propanoyl-CoA 5-dehydrogenase, rxn23150; EC 1.1.1.145; dG'0 2.2 +/- 0.4 kcal/mol (eQuilibrator)
15. Acceptor + 5-hydroxy-3-[(3aS,4S,5R,7aS)-7a-methyl-1,5-dioxo-octahydro-1H-inden-4-yl]propanoyl-CoA <=> (2E)-3-[(3aS,4S,5R,7aS)-5-hydroxy-7a-methyl-1-oxo-octahydro-1H-inden-4-yl]prop-2-enoyl-CoA + Donor-H2
  5-hydroxy-3-[(3aS,4S,5R,7aS)-7a-methyl-1,5-dioxo-octahydro-1H-inden-4-yl]propanoyl-CoA dehydrogenase, rxn23151; EC 1.3.99.-
16. 3-[(3aS,4S,5R,7aS)-5-hydroxy-7a-methyl-1-oxo-octahydro-1H-inden-4-yl]-3-hydroxypropanoyl-CoA <=> H2O + (2E)-3-[(3aS,4S,5R,7aS)-5-hydroxy-7a-methyl-1-oxo-octahydro-1H-inden-4-yl]prop-2-enoyl-CoA
  (2E)-3-[(3aS,4S,5R,7aS)-5-hydroxy-7a-methyl-1-oxo-octahydro-1H-inden-4-yl]prop-2-enoate hydratase, rxn23152; EC 4.2.1.-; dG'0 0.6 +/- 0.4 kcal/mol (eQuilibrator)
17. NAD + 3-[(3aS,4S,5R,7aS)-5-hydroxy-7a-methyl-1-oxo-octahydro-1H-inden-4-yl]-3-hydroxypropanoyl-CoA <=> NADH + H+ + 3-[(3aS,4S,5R,7aS)-5-hydroxy-7a-methyl-1-oxo-octahydro-1H-inden-4-yl]-3-oxopropanoyl-CoA
  3-[(3aS,4S,5R,7aS)-5-hydroxy-7a-methyl-1-oxo-octahydro-1H-inden-4-yl]-3-hydroxypropanoate dehydrogenase, rxn23153; EC 1.1.1.35; dG'0 6.4 +/- 0.3 kcal/mol (eQuilibrator)
18. H2O + 3-[(3aS,4S,5R,7aS)-5-hydroxy-7a-methyl-1-oxo-octahydro-1H-inden-4-yl]-3-oxopropanoyl-CoA => Acetyl-CoA + H+ + 3-[(3aS,4S,5R,7aS)-5-hydroxy-7a-methyl-1-oxo-octahydro-1H-indene-4-carboxylate
  3-[(3aS,4S,5R,7aS)-5-hydroxy-7a-methyl-1-oxo-octahydro-1H-inden-4-yl]-3-oxopropanoyl-CoA hydrolase, rxn23154; EC 3.1.2.-; dG'0 -14.4 +/- 0.5 kcal/mol (eQuilibrator)
19. Acetyl-CoA + 7-carboxy-4-methyl-5-oxoheptanoyl-CoA <=> CoA + 9-carboxy-6-methyl-3,7-dioxononanoyl-CoA
  unnamed reaction, rxn45558; dG'0 7.4 +/- 0.4 kcal/mol (eQuilibrator)
20. 9-carboxy-6-methyl-3,7-dioxononanoyl-CoA => H2O + (3R)-2-(2-carboxyethyl)-3-methyl-6-oxocyclohex-1-ene-1-carboxyl-CoA
  unnamed reaction, rxn44501
21. NAD + 3-[(3aS,4S,5R,7aS)-5-hydroxy-7a-methyl-1-oxo-octahydro-1H-indene-4-carboxyl-CoA <=> NADH + H+ + (5R,7aS)-5-hydroxy-7a-methyl-1-oxo-3,5,6,7-tetrahydro-2H-indene-4-carboxyl-CoA
  unnamed reaction, rxn45668
22. NAD + (5R,7aS)-5-hydroxy-7a-methyl-1-oxo-3,5,6,7-tetrahydro-2H-indene-4-carboxyl-CoA <=> NADH + H+ + (5R,7aS)-7a-methyl-1,5-dioxo-3,5,6,7-tetrahydro-2H-indene-4-carboxyl-CoA
  unnamed reaction, rxn44419; dG'0 2.2 +/- 0.4 kcal/mol (eQuilibrator)
23. H2O + (5R,7aS)-7a-methyl-1,5-dioxo-3,5,6,7-tetrahydro-2H-indene-4-carboxyl-CoA <=> H+ + (3R)-2-(2-carboxyethyl)-3-methyl-6-oxocyclohex-1-ene-1-carboxyl-CoA
  unnamed reaction, rxn42102
24. ETF-Oxidized + 7-carboxy-4-methyl-5-oxoheptanoyl-CoA <=> ETF-Reduced + (2E)-7-carboxy-4-methyl-5-oxohept-2-enoyl-CoA
  unnamed reaction, rxn47332
25. H2O + (2E)-7-carboxy-4-methyl-5-oxohept-2-enoyl-CoA <=> (3R)-7-carboxy-3-hydroxy-4-methyl-5-oxoheptanoyl-CoA
  unnamed reaction, rxn40921; dG'0 -0.6 +/- 0.4 kcal/mol (eQuilibrator)
26. O2 + 2 H+ + Androsta-1,4-diene-3,17-dione + 2 Reduced-ferredoxins <=> H2O + 9alpha-Hydroxyandrosta-1,4-diene-3,17-dione + 2 Oxidized-ferredoxins
  unnamed reaction, rxn44693
27. Acetyl-CoA + 3-[(3aS,4S,5R,7aS)-5-hydroxy-7a-methyl-1-oxo-octahydro-1H-indene-4-carboxyl-CoA <=> CoA + 3-[(3aS,4S,5R,7aS)-5-hydroxy-7a-methyl-1-oxo-octahydro-1H-inden-4-yl]-3-oxopropanoyl-CoA
  unnamed reaction, rxn48156; dG'0 7.4 +/- 0.4 kcal/mol (eQuilibrator)

Classes: Cholesterol Degradation; Steroid Degradation; Fatty Acid and Lipid Degradation; Degradation/Utilization/Assimilation

Contained in: superpathway of testosterone and androsterone degradation; superpathway of cholesterol degradation I (cholesterol oxidase); superpathway of cholesterol degradation II (cholesterol dehydrogenase)